Antioxidant and Signal-Modulating Effects of Brown Seaweed-Derived Compounds against Oxidative Stress-Associated Pathology
Antioxidant and Signal-Modulating Effects of Brown Seaweed-Derived Compounds against Oxidative Stress-Associated Pathology. Rahima Begum, et al. Oxid Med Cell Longev. 2021;2021:9974890. PMC8289617, F9

Scheme representing the multitude effects of carotenoids on the ROS-dependent signaling pathway and their related target protein gene expression. Carotenoid molecules may modulate the intracellular ROS production and can activate the redox-sensitive transcription factors or directly affect DNA damage which in turn may modify the gene expression.

Automatic matches of the figure's words to Mus musculus gene names (unchecked): 106821731, Bc1, Bax
